SenS regulon
Bacillus subtilis 168, DBTBS 4.1

shows partial homology with the N-terminal core binding domain of sigma factors and a helix-turn-helix motif. Stimulates the expression of several extracellular protein genes during the onset of stationary phase. The 9bp sequence TTTAGATAA might be the binding consensus

Regulator gene: transcriptional regulator (repressor of ScoC)
Factor type: Unique (RNA POLYMERASE SIGMA FACTORS)
Positions: relative to the transcription start

Activated targets (2):
- hpr: SigA promoter, Kawachi E, et al. (2005): DB RG NB
- senS, transcriptional regulator (repressor of ScoC): Wang LF, et al. (1990): RO HB DB HM; McCready P, et al. (1993): RG OV
